Organism: Shewanella baltica (strain OS155 / ATCC BAA-1091)

Member: tRNA-cytidine(32) 2-sulfurtransferase, gene ttcA1 (Sbal_2211), UniProt A3D4P4, EC 2.8.1.-
  cytidine(32) in tRNA + S-sulfanyl-L-cysteinyl-[cysteine desulfurase] + AH2 + ATP => 2-thiocytidine(32) in tRNA + L-cysteinyl-[cysteine desulfurase] + A + AMP + diphosphate + H(+) [RHEA:57048]
  Cofactors: Mg(2+), [4Fe-4S] cluster
  Location: Cytoplasm
  Evidence for the pathway: by sequence model

Pathway: tRNA modification in Shewanella baltica (strain OS155 / ATCC BAA-1091).
